DNAJC6: pathway-derived functional interactions
Reactome functional interaction network. Organism: Homo sapiens.

- DNAJC6 is functionally linked, without direction, to [same complex, shared input] AAK1, ACTR2, ACTR3, ADRB2, AGFG1, AMPH, AP2A1, AP2A2, AP2B1, AP2M1, AP2S1, APOB, AREG, ARPC1A, ARPC2, ARPC3, ARPC4, ARPC5, ARRB1, ARRB2, AVP, AVPR2, BIN1, BTC, CBL, CD3D, CD3G, CD4, CFTR, CHRM2, CLTA, CLTB, CLTC, CLTCL1, CTTN, DAB2, DNM2, DVL2, EGF, EGFR, EPGN, EPN1, EPN2, EPS15, EPS15L1, EREG, FNBP1, FNBP1L, FZD4, GAPVD1, GRB2, HBEGF, HGS, HIP1, HIP1R, HSPA8, IGF2R, IL7R, ITSN1, KIAA0319, LDLR, LDLRAP1, LRP2, M6PR, NECAP1, OCRL, PACSIN2, PICALM, RAB5A, REPS1, REPS2, RPS27A, SCARB2, SGIP1, SH3GL2, SH3KBP1, SLC18A3, SLC2A8, SNX9, STAM, STAM2, STON2, SYNJ1, SYNJ2, SYT1, SYT2, SYT9, TF, TFRC, TGFA, TGOLN2, TRIP10, UBA52, UBB, UBC, VAMP2, VAMP3, VAMP4, VAMP7, VAMP8, WASL, WNT5A.
- DNAJC6 is functionally linked, without direction, to [shared input] AP1B1, AP1G1, AP1M1, AP1M2, AP1S1, AP1S2, AP1S3.